Summary of interactions between a new metabolic pathway for synthesis of PLP (in red box) and the existing metabolic network of E
Inhibitory cross-talk upon introduction of a new metabolic pathway into an existing metabolic network. Juhan Kim, et al. Proc Natl Acad Sci U S A. 2012 Oct 16;109(42):E2856-E2864. PMC3479479, F2

Summary of interactions between a new metabolic pathway for synthesis of PLP (in red box) and the existing metabolic network of E. coli K12. 3HP inhibits enzymes in serine and branched chain amino acid biosynthesis (a); 4HT inhibits threonine biosynthesis (b); serine inhibits SerA and prevents formation of 3PHP, the precursor for the serendipitous pathway (c); homoserine inhibits the serendipitous pathway for PLP synthesis (d); 3HP is diverted from the serendipitous pathway by promiscuous activity of IlvIH (e); and valine inhibits IlvIH and prevents diversion of 3HP from the serendipitous pathway (f).
